S-adenosyl-L-methionine biosynthesis in Petroselinum crispum (Parsley) (Petroselinum hortense)

Class: Amino-acid biosynthesis

Sub-pathway: S-adenosyl-L-methionine from L-methionine
Step 1 of 1: S-adenosylmethionine synthase 1, gene SMS-1, UniProt P31155, EC 2.5.1.6
  L-methionine + ATP + H2O = S-adenosyl-L-methionine + phosphate + diphosphate [RHEA:21080]
  Cofactors: Mn(2+), Mg(2+), Co(2+), K(+)
  Location: Cytoplasm
  Function: Catalyzes the formation of S-adenosylmethionine from methionine and ATP. The reaction comprises two steps that are both catalyzed by the same enzyme: formation of S-adenosylmethionine (AdoMet) and triphosphate, and subsequent hydrolysis of the triphosphate.
  Evidence for the pathway: by similarity
Step 1 of 1: S-adenosylmethionine synthase 2, gene SMS-2, UniProt P31156, EC 2.5.1.6
  L-methionine + ATP + H2O = S-adenosyl-L-methionine + phosphate + diphosphate [RHEA:21080]
  Cofactors: Mn(2+), Mg(2+), Co(2+), K(+)
  Location: Cytoplasm
  Function: Catalyzes the formation of S-adenosylmethionine from methionine and ATP. The reaction comprises two steps that are both catalyzed by the same enzyme: formation of S-adenosylmethionine (AdoMet) and triphosphate, and subsequent hydrolysis of the triphosphate.
  Evidence for the pathway: by similarity
